# Candidapepsin-1 (gene SAP1, UniProt P0CY27, HMDBP14601); also called ACP 1, Aspartate protease 1, Secreted aspartic protease 1

Organism: Candida albicans SC5314
EC: 3.4.23.24
Specific function: Secreted aspartic peptidases (SAPs) are a group of ten acidic hydrolases considered as key virulence factors. These enzymes supply the fungus with nutrient amino acids as well as are able to degrade the selected host's proteins involved in the immune defense. Induces host inflammatory cytokine production in a proteolytic activity-independent way. Plays a role in tissue damage during superficial infection. Moreover, acts toward human hemoglobin though limited proteolysis to generate a variety of antimicrobial hemocidins, enabling to compete with the other microorganisms of the same physiological niche using the microbicidal peptides generated from the host protein.
Domains: Asp (PF00026)

## Associated metabolites
TRYPSINOGEN

## Gene Ontology
Biological process: proteolysis; signal peptide processing; protein metabolic process; induction by symbiont of host immune response; induction by symbiont of defense-related host calcium ion flux; adhesion of symbiont to host; induction by symbiont of host defense response; protein catabolic process; fungal-type cell wall organization; pathogenesis; nitrogen compound metabolic process
Cellular component: fungal-type cell wall; extracellular region
Molecular function: aspartic-type endopeptidase activity

## References
PMID 15123810, PMID 17419877, PMID 24025428, PMID 1620110, PMID 9043112, PMID 10569787, PMID 9841840, PMID 11478679, PMID 12203839, PMID 14555467, PMID 12761103, PMID 15845479, PMID 20713630, PMID 21646240, PMID 22302440, PMID 23484407, PMID 23927842, PMID 18384081